Pathway figure: Kinetics of the two-step pathway for Gln-tRNAGln formation in the archaeon M
Paper: Two-step aminoacylation of tRNA without channeling in Archaea. Hari Bhaskaran, et al. J Mol Biol. ;411(4):854-869. PMC3156345, F1

Caption: Kinetics of the two-step pathway for Gln-tRNAGln formation in the archaeon M. thermautotrophicus. (a) Experimental design used to investigate the possibility that the intermediate Glu-tRNAGln is channeled from GluRSND to GatDE. (b) Summary of rate constants for individual steps in the two-step pathway for Gln-tRNAGlnsynthesis, derived from experiments presented in thjis manuscript.
